# o-Cresol
KEGG compound C01542
Also called: 2-Hydroxytoluene; o-Methylphenol

Properties
  Formula: C7H8O
  Exact mass: 108.0575
  Mol weight: 108.14

Reactions
  Toluene + Oxygen + NADH + H+ <=> o-Cresol + NAD+ + H2O (R03560, EC 1.14.13.243)
  o-Cresol + Oxygen + NADH + H+ <=> 2,3-Dihydroxytoluene + NAD+ + H2O (R03608, EC 1.14.13.243)

Pathways
  Toluene degradation (map00623)
  Metabolic pathways (map01100)
  Microbial metabolism in diverse environments (map01120)
  Degradation of aromatic compounds (map01220)

Cross-references
  CAS: 95-48-7
  PubChem: 4703
  ChEBI: 28054
  KNApSAcK: C00030878
  PDB-CCD: JZ0[PDBj]
  J-GLOBAL: J1.176B
